efn-4, Protein EFN-4 (Caenorhabditis elegans)

Lipid-related gene in the LIPID MAPS Proteome Database (LMP008211). Gene ID 176882. UniProt O44516.

Synonyms: CELE_F56A11.3
GO function: ephrin receptor binding (IBA)
GO process: axon guidance (IBA); cell migration involved in gastrulation (IMP); embryo development ending in birth or egg hatching (IMP); ephrin receptor signaling pathway (IBA); morphogenesis of embryonic epithelium (IMP); nematode male tail tip morphogenesis (IMP); regulation of cell adhesion (IMP)
GO component: anchored component of membrane (IEA); axon (IDA); neuronal cell body (IDA); plasma membrane (IBA)
Domains: Cupredoxin; Ephrin